heme d1 biosynthesis

3 reactions in ModelSEED biochemistry, ordered through shared intermediates.

1. unnamed reaction (rxn41217): 2 H+ + Siroheme <=> 2 CO2 + 12,18-didecarboxysiroheme. EC 4.1.1.111
2. unnamed reaction (rxn46806): 2 H2O + 2 S-Adenosyl-L-methionine + 12,18-didecarboxysiroheme <=> 2 L-Methionine + 2 H+ + 2 Propionate + 2 5'-Deoxyadenosine + pre-heme d1
3. unnamed reaction (rxn46557): Acceptor + pre-heme d1 <=> Donor-H2 + ferroheme d1

Classes: Heme Biosynthesis; Porphyrin Compound Biosynthesis; Cofactor, Prosthetic Group, Electron Carrier, and Vitamin Biosynthesis